A drug group

## Class
- Antineoplastic
- DG01918  Tyrosine kinase inhibitor
- DG01917  Receptor tyrosine kinase inhibitor
- Metabolizing enzyme substrate
- DG01633  CYP3A/CYP3A4 substrate
- DG02913  CYP3A4 substrate
- DG02953  AOX1 substrate

The drug group described above: Capmatinib
KEGG drug group DG02081

## Members
- D10696  Capmatinib (USAN/INN)
- D10891  Capmatinib hydrochloride (USAN); Capmatinib hydrochloride hydrate (JAN)  <JP/US>

## Comment
- ATC code: L01EP01
